EC 1.13.11.33, arachidonate 15-lipoxygenase (SABIO-RK enzyme)
Other names: arachidonate:oxygen 15-oxidoreductase; 15-lipoxygenase; linoleic acid omega6-lipoxygenase; omega6 lipoxygenase
Class: Oxidoreductases > Acting on single donors with incorporation of molecular oxygen > With incorporation of two atoms of oxygen

Reactions measured:
- O2 + Arachidonate <-> 15-HPETE
- O2 + Linoleate <-> (9Z,11E)-(13S)-13-Hydroperoxyoctadeca-9,11-dienoate
- O2 + Linoleate <-> Hydroperoxylinoleic acid